ngs (ZFIN:ZDB-GENE-080722-29)
GO-CAM causal activity model. Organism: Danio rerio.

Annotated activities:
- ngs acts causally upstream of or within notochord cell development [PMID 23132861]
- ngs acts causally upstream of or within notochord morphogenesis [PMID 23132861]
- ngs has structural constituent of cytoskeleton [PMID 23132861]
Other statements:
- ngs (located in intermediate filament) [PMID 23132861]